iUMN146_1321: Glyoxylate Metabolism
Organism: Escherichia coli UM146
4 reactions and 4 genes.

1. Glycerate kinase (GLYCK), EC 2.7.1.31
   ATP + (R)-Glycerate -> 3-Phospho-D-glycerate + ADP + H+  (cytosol)
   Genes: UM146_14790
   Rhea 23518, 23519; KEGG R01514; MetaNetX MNXR100328

2. Glycolate dehydrogenase (NAD) (GLYCLTDx), EC 1.1.1.79, 1.1.1.26, 1.1.1.29
   Glyoxylate + H+ + Nicotinamide adenine dinucleotide - reduced -> Glycolate + Nicotinamide adenine dinucleotide  (cytosol)
   Genes: UM146_17935 or UM146_12160
   Rhea 18231, 18230; KEGG R00717; MetaNetX MNXR100331

3. Glycolate dehydrogenase (NADP) (GLYCLTDy), EC 1.1.1.79
   Glyoxylate + H+ + Nicotinamide adenine dinucleotide phosphate - reduced -> Glycolate + Nicotinamide adenine dinucleotide phosphate  (cytosol)
   Genes: UM146_12160 or UM146_17935
   Rhea 10995, 10994; KEGG R00465; MetaNetX MNXR100332

4. Glyoxalate carboligase (GLXCL), EC 4.1.1.47
   2 Glyoxylate + H+ -> 2-Hydroxy-3-oxopropanoate + CO2  (cytosol)
   Genes: UM146_14820
   Rhea 10138, 10139; KEGG R00013; MetaNetX MNXR100303

Genes: UM146_14790, UM146_17935, UM146_12160, UM146_14820